Network: Mutation-inactivated IGF1R to RAS-ERK signaling pathway
KEGG network element N00914, Homo sapiens
Type: Variant

[Definition]
IGF // IGF1R* // GRB2 -> SOS -> RAS -> RAF -> MEK -> ERK

[Steps]
Step 1: IGF (IGF1, IGF2) has lost its interaction with IGF1R*.
Step 2: IGF1R* has lost its interaction with GRB2.
Step 3: GRB2 activates SOS (SOS1, SOS2).
Step 4: SOS activates RAS (HRAS, KRAS, NRAS).
Step 5: RAS activates RAF (ARAF, BRAF, RAF1).
Step 6: RAF activates MEK (MAP2K1, MAP2K2).
Step 7: MEK activates ERK (MAPK1, MAPK3).

[Variants]
3480v2 (IGF1R*)  IGF1R mutation

[Genes]
IGF1; insulin like growth factor 1 (GeneID 3479)
IGF2; insulin like growth factor 2 (GeneID 3481)
IGF1R; insulin like growth factor 1 receptor (GeneID 3480)
GRB2; growth factor receptor bound protein 2 (GeneID 2885)
SOS1; SOS Ras/Rac guanine nucleotide exchange factor 1 (GeneID 6654)
SOS2; SOS Ras/Rho guanine nucleotide exchange factor 2 (GeneID 6655)
HRAS; HRas proto-oncogene, GTPase (GeneID 3265)
KRAS; KRAS proto-oncogene, GTPase (GeneID 3845)
NRAS; NRAS proto-oncogene, GTPase (GeneID 4893)
ARAF; A-Raf proto-oncogene, serine/threonine kinase (GeneID 369)
BRAF; B-Raf proto-oncogene, serine/threonine kinase (GeneID 673)
RAF1; Raf-1 proto-oncogene, serine/threonine kinase (GeneID 5894)
MAP2K1; mitogen-activated protein kinase kinase 1 (GeneID 5604)
MAP2K2; mitogen-activated protein kinase kinase 2 (GeneID 5605)
MAPK1; mitogen-activated protein kinase 1 (GeneID 5594)
MAPK3; mitogen-activated protein kinase 3 (GeneID 5595)

[Network maps]
GHRH-GH-IGF signaling (nt06324)

[Diseases]
Growth delay due to insulin-like growth factor I resistance (H01274)

[References]
Savage MO et al. Genetic Defects in the Growth Hormone-IGF-I Axis Causing Growth Hormone Insensitivity and Impaired Linear Growth. Front Endocrinol (Lausanne) 2:95 (2011) doi:10.3389/fendo.2011.00095
Solomon-Zemler R et al. A novel heterozygous IGF-1 receptor mutation associated with hypoglycemia. Endocr Connect 6:395-403 (2017) doi:10.1530/EC-17-0038
